Pathway: glycolysis
Organism: Agaricus bisporus (White button mushroom)

Class: Carbohydrate degradation

Sub-pathway: D-glyceraldehyde 3-phosphate and glycerone phosphate from D-glucose
Step 2 of 4: Glucose-6-phosphate isomerase, gene gpi1, UniProt Q711G1, EC 5.3.1.9, 5.1.3.-
  alpha-D-glucose 6-phosphate <=> beta-D-fructose 6-phosphate [RHEA:11816]
  alpha-D-glucose 6-phosphate <=> beta-D-glucose 6-phosphate [RHEA:16249]
  alpha-D-fructose 6-phosphate <=> beta-D-fructose 6-phosphate [RHEA:85579]
  alpha-D-mannose 6-phosphate <=> beta-D-mannose 6-phosphate [RHEA:85583]
  D-glucose 6-phosphate <=> D-mannose 6-phosphate [RHEA:85575]
  Location: Cytoplasm, cytosol
  Function: Isomerase that catalyzes the conversion of alpha-D-glucose-6-phosphate to beta-D-fructose-6-phosphate, the second step in glycolysis, and the reverse reaction in gluconeogenesis, within the cytoplasm (By similarity). Also shows C2-epimerase activity, interconverting D-glucose-6-phosphate (G6P) and D-mannose-6-phosphate (M6P) (By similarity). Also displays anomerase activity, interconverting alpha and beta-anomeric forms of G6P, D-fructose-6-phosphate and M6P (By similarity).
  Evidence for the pathway: curator inference

Sub-pathway: pyruvate from D-glyceraldehyde 3-phosphate
Step 1 of 5: Glyceraldehyde-3-phosphate dehydrogenase 1, gene gpd1, UniProt P32635, EC 1.2.1.12
  D-glyceraldehyde 3-phosphate + phosphate + NAD(+) = (2R)-3-phospho-glyceroyl phosphate + NADH + H(+) [RHEA:10300]
  Location: Cytoplasm
Step 1 of 5: Glyceraldehyde-3-phosphate dehydrogenase 2, gene gpd2, UniProt P32636, EC 1.2.1.12
  D-glyceraldehyde 3-phosphate + phosphate + NAD(+) = (2R)-3-phospho-glyceroyl phosphate + NADH + H(+) [RHEA:10300]
  Location: Cytoplasm
Step 2 of 5: Phosphoglycerate kinase, gene pgkA, UniProt O94123, EC 2.7.2.3
  (2R)-3-phosphoglycerate + ATP = (2R)-3-phospho-glyceroyl phosphate + ADP [RHEA:14801]
  Cofactors: Mg(2+)
  Location: Cytoplasm. Mitochondrion
  Evidence for the pathway: by similarity
Step 5 of 5: Pyruvate kinase, gene pkiA, UniProt O94122, EC 2.7.1.40
  pyruvate + ATP = phosphoenolpyruvate + ADP + H(+) [RHEA:18157]
  Cofactors: Mg(2+), K(+)
